NtrC - Vibrionales
Vibrionales, RegPrecise 3

Biological process: Nitrogen assimilation
Effector: Phosphorylated NtrB, signal histidine kinase
Regulator family: Fis
Regulator type: Transcription factor
Regulation mode: activator (repressor)
Genomes: Vibrio vulnificus CMCP6 (5 genes); Vibrio parahaemolyticus RIMD 2210633 (6 genes); Vibrio cholerae O1 biovar eltor str. N16961 (4 genes); Photobacterium profundum SS9 (5 genes); Vibrio fischeri ES114 (5 genes); Vibrio angustum S14 (5 genes); Vibrio shilonii AK1 (4 genes); Vibrio splendidus LGP32 (6 genes); Vibrio harveyi ATCC BAA-1116 (5 genes)
Most common sites: CGCACCATTATGGTGCG, TGCACCAACTTAGTGCA, CGCACCATTAAGGTGCA, CGCATTATATTGGTGCA, TGCACCATTATTGTGCA, CGCACCATATCGGTGCG

Regulated gene orthologs, most conserved first:
- ntrB (Nitrogen regulation protein NR(II) (EC 2.7.3.-)): 9 of 9 genomes (VV1_0891, VP0119, VC2748, PBPRA3494, VF_0096, VAS14_22979, VSAK1_12507, VS_0119, VIBHAR_00585)
- ntrC (Nitrogen regulation protein NR(I), Fis family): 9 of 9 genomes (VV1_0892, VP0118, VC2749, PBPRA3495, VF_0095, VAS14_22974, VSAK1_12502, VS_0118, VIBHAR_00584)
- glnA (Glutamine synthetase type I (EC 6.3.1.2)): 9 of 9 genomes (VV1_0889, VP0121, VC2746, PBPRA3492, VF_0098, VAS14_22994, VSAK1_12517, VS_0121, VIBHAR_00588)
- glnK (Nitrogen regulatory protein P-II): 8 of 9 genomes (VV1_1658, VP2493, VC0606, PBPRA3186, VF_2153, VAS14_20021, VS_2520, VIBHAR_03437)
- amtB (Ammonium transporter): 7 of 9 genomes (VV1_1659, VP2492, PBPRA3185, VF_2152, VAS14_20026, VS_2519, VIBHAR_03436)
- amtB2 (Ammonium transporter): 3 of 9 genomes (VP1523, VSAK1_11520, VS_1481)
